Target: IDO1
Organism: Homo sapiens
Identifier: P14902
Protein name: Indoleamine 2,3-dioxygenase 1

Regulation collected from pathway and interaction resources:
- Signalling regulators without a cited paper, each activates IDO1: AHR, CD86, IFNG, IL18, IL2, IRF1, PRL, TLR3 [Wang]
- Signalling regulators without a cited paper, each inhibits IDO1: IL4, NOS2 [Wang]
- STAT1 (Signal transducer and activator of transcription 1-alpha/beta) induces transcription of IDO1 [ARACNe-GTEx, DoRothEA-A, ExTRI, NTNU.Curated, ORegAnno, PAZAR, DoRothEA confidence A; PMID 7553221, 8663541, 9731757]
- PTMA (Prothymosin alpha) induces transcription of IDO1 [TRRUST; PMID 21176371, 21575365]
- CTNNB1 (Catenin beta-1) induces transcription of IDO1 [TFactS; PMID 12782598]
- EGR2 (E3 SUMO-protein ligase EGR2) induces transcription of IDO1 [TRRUST, DoRothEA confidence D; PMID 24007274]
- LEF1 (Lymphoid enhancer-binding factor 1) induces transcription of IDO1 [ExTRI, NTNU.Curated; PMID 21980470]
- Binding partners, no direction known: DDX24 [HPRD, InnateDB, SPIKE; PMID 16169070]; PPP1R16A [HPRD, InnateDB, SPIKE; PMID 16169070]

Intercellular roles and location: intracellular, receptor, transmembrane